GIBBERELLIN_BIOSYNTHESIS_II_
Arabidopsis thaliana, PlantGSEA

gibberellin biosynthesis II (early C-3 hydroxylation)

Collection: other

Genes (7):
GA20OX1, GA20OX2, GA20OX3, GA20OX4, GA3OX1, GA3OX2, GA3OX4
